Ethanol (cpd00363) in ModelSEED biochemistry

formula C2H6O, charge 0, mass 46.0; SMILES CCO; InChIKey LFQSCWFLJHTTHZ-UHFFFAOYSA-N

Synonyms: 1-hydroxyethane; Aethanol; Aethylalkohol; Alkohol; C2H5OH; Dehydrated ethanol; ETOH; EtOH

KEGG C00469; MetaCyc ETOH; ChEBI 16236; BiGG etoh

Formed in:
- H2O + H+ + Urethane => CO2 + NH3 + Ethanol (rxn01698, EC 3.5.1.75)
- HCN + Thioglycol <=> H+ + Ethanol + Thiocyanate (rxn03524, EC 2.8.1.2)
- H+ [outside] + Ethanol [inside] <=> H+ [inside] + Ethanol [outside] (rxn05553)
- H2O + Long-chain-fatty-acyl ethyl ester <=> Ethanol + Higher fatty acid (rxn06215, EC 3.1.1.67)
- H+ [outside] + Ethanol [outside] <=> H+ [inside] + Ethanol [inside] (rxn08427)
- Ethanol [inside] <=> Ethanol [outside] (rxn08428)
- 2 NADH + Acetyl-CoA + 2 H+ <=> 2 NAD + CoA + Ethanol (rxn10139)
- H2O + ethylsalicylate <=> H+ + Ethanol + SALC (rxn12297)
- H2O + Acetic ester <=> Acetate + H+ + Ethanol (rxn13217)
- H2O + Long-Chain-Acyl-Ethyl-Esters <=> H+ + Ethanol + Long-Chain-Fatty-Acids (rxn19695, EC 3.1.1.67)
- H2O + Ethyl_oleate => H+ + Ethanol + Oleate (rxn23664)
- H2O + Diethylphosphoric acid => H+ + Ethanol + ethylphosphate (rxn25122, EC 3.1.3.-)
- H2O + ethylphosphate => Phosphate + Ethanol (rxn25123, EC 3.1.3.1)
- Acetaldehyde => H2O2 + Ethanol (rxn31016)
- H2O + Ethyl acetate => Acetate + H+ + Ethanol (rxn40993, EC 3.1.1.M4)
- Cocaethylene => Ethanol + Cocaine (rxn42088)
- H2O + a long-chain fatty acyl ethyl ester <=> Carboxylic acid + Ethanol (rxn49082)
- H2O + ethyl palmitate => H+ + Palmitate + Ethanol (rxn52896)
- H2O + ethyl (9Z)-hexadecenoate => H+ + Ethanol + Palmitoleic acid (rxn52898)
- H2O + Long-chain-fatty-acyl ethyl ester <=> Carboxylic acid + Ethanol (rxn52899)
- H2O + ethyl octadecanoate => H+ + Ethanol + ocdca (rxn52935)
- hydroxyclavatol ethyl ether => Ethanol + o-quinone methide (rxn56853)
- H2O + glorin => H+ + Ethanol + N-propanoyl-gamma-L-glutamyl-L-orornithine-delta-lactam (rxn57188)
- H2O + Ethoprophos <=> H+ + Ethanol + dipropylsulfanylphosphinate (rxn59636)
- H2O + Cadusafos <=> H+ + Ethanol + bis(sec-butylsulfanyl)phosphinate (rxn60401)
- H2O + Benzocaine => H+ + Ethanol + ABEE (rxn60460)
Consumed in:
- NADP + Ethanol <=> NADPH + H+ + Acetaldehyde (rxn00536, EC 1.1.1.2, 1.1.1.71)
- NAD + Ethanol <=> NADH + H+ + Acetaldehyde (rxn00543, EC 1.1.1.1, 1.1.1.71)
- Pyrroloquinoline-quinone + Ethanol <=> Acetaldehyde + PQQH2 (rxn03517, EC 1.1.2.8)
- Ethanol + trans-Cinnamoyl beta-D-glucoside <=> D-Glucose + Ethyl cinnamate (rxn06684, EC 2.3.1.152)
- Acetyl-CoA + Ethanol <=> CoA + Acetic ester (rxn13367)
- Ethanol + Q <=> Acetaldehyde + Ubiquinol-8 (rxn13804)
- Ethanol + trans-Cinnamoyl beta-D-glucoside <=> beta-D-Glucose + Ethyl cinnamate (rxn15462, EC 2.3.1.152)
- Ethanol + trans-Cinnamoyl beta-D-glucoside <=> Ethyl cinnamate + alpha-D-Glucose (rxn15463, EC 2.3.1.152)
- Ethanol + 2 Cytochrome cL <=> Acetaldehyde + 2 Reduced cytochrome cL (rxn15989, EC 1.1.2.7)
- Ethanol + Q <=> Acetaldehyde + QH2 (rxn16323, EC 1.1.5.5)
- Ethanol + N,N-Dimethyl-4-nitrosoaniline <=> Acetaldehyde + 4-(Hydroxylamino)-N,N-dimethylaniline (rxn16396, EC 1.1.99.36)
- Ethanol + Ubiquinones <=> Acetaldehyde + Ubiquinols (rxn21330, EC 1.1.5.5)
- Ethanol + Ricinoleic acid <=> H2O + lesquerolate (rxn21507)
- Acetyl-CoA + Ethanol <=> CoA + Ethyl acetate (rxn22823, EC 2.3.1.268, 2.3.1.84)
- Ethanol + Cytochromes-C-Oxidized <=> 2 H+ + Acetaldehyde + Cytochromes-C-Reduced (rxn22945)
- Ethanol + Fatty-Acyl-CoA <=> CoA + Fatty-acid-ethyl-esters (rxn23066, EC 2.3.1.75)
- Ethanol + Cocaine <=> Methanol + Cocaethylene (rxn23666)
- H2O2 + Ethanol => 2 H2O + Acetaldehyde (rxn26776, EC 1.11.1.6)
- NADPH + O2 + H+ + Ethanol => 2 H2O + NADP + Acetaldehyde (rxn26848)
- Ethanol + PQQ (Pyrroloquinoline-quinone) oxidized form <=> 2 H+ + Acetaldehyde + PQQ (pyrroloquinoline-quinone) reduced form (rxn34195)
- Ethanol + Ubiquinone-8 => Acetaldehyde + Ubiquinol-8 (rxn37034, EC 1.1.5.5)
- Ethanol + Ubiquinone-9 => Acetaldehyde + ubiquinol(9) (rxn37035, EC 1.1.5.5)
- Ethanol + Ubidecarenone => Acetaldehyde + ubiquinol(10) (rxn37036, EC 1.1.5.5)
- 2 Cytochrome c3+ + Ethanol <=> Acetaldehyde + 2 Cytochrome c2+ (rxn39492)
- Propionyl-CoA + Ethanol <=> CoA + ethyl propanoate (rxn42391)
- O2 + Ethanol + Reduced flavin <=> H2O + H+ + Flavin + 1,1-ethanediol (rxn42844)
- O2 + Ethanol + Reduced flavin <=> 2 H2O + H+ + Acetaldehyde + Flavin (rxn43114)
- Ethanol + Acceptor <=> Acetaldehyde + Donor-H2 (rxn43639, EC 1.1.99.36)
- Ethanol + 2 Cytochromes-C-Oxidized <=> 2 H+ + Acetaldehyde + 2 Cytochromes-C-Reduced (rxn47144)
- Ethanol + Long-Chain-Acyl-CoAs <=> CoA + Long-Chain-Acyl-Ethyl-Esters (rxn47539)
- Ethanol + a ubiquinone <=> Acetaldehyde + a ubiquinol (rxn49773)
- Ethanol + Sulfur-Acceptors <=> 2 H+ + Acetaldehyde + Donor-H2 (rxn50209)
- Ethanol + a 1,2-diacyl-sn-glycero-3-phosphocholine <=> Choline + 1,2-diacyl-sn-glycero-3-phosphoethanol (rxn51982)
- Ethanol + 2 Fe(III)-[cytochrome c] <=> 2 H+ + Acetaldehyde + 2 Fe(II)-[cytochrome c] (rxn55213)
- Ethanol + Benzoyl-CoA <=> CoA + ethyl benzoate (rxn55734)
- Ethanol + Benzoyl-CoA <=> CoA + benzylacetate (rxn55794)
- Butyryl-CoA + Ethanol <=> CoA + ethyl butanoate (rxn55865)
- Ethanol + Hexanoyl-CoA <=> CoA + ethyl caproate (rxn55866)
- Ethanol + 2-Methylbutyryl-CoA <=> CoA + ethyl 2-methylbutanoate (rxn55870)
- Ethanol + a mycofactocinone <=> Acetaldehyde + a mycofactocinol (rxn57390)
- Ethanol + Octanoyl-CoA <=> CoA + Ethyl caprylate (rxn59503)
- Ethanol + Decanoyl-CoA <=> CoA + ethyl decanoate (rxn60267)
- Ethanol + Acyl-CoA <=> CoA + a medium-chain acyl ethyl ester (rxn60427)